Pathway figure: Regulatory pathway controlling salivary gland (SG) cell fate specification, morphogenesis and physiological function
Paper: The Drosophila Larval Salivary Gland, a Simple and Elegant Model System to Understand Secretory Organ Development and Function. Ji Hoon Kim, et al. Curr Opin Insect Sci. 2026 Feb;73(NA). PMC12511811, F1
Text mining of the figure suggests these Drosophila melanogaster genes: ap, hb, gt, ftz, Kr, Scr, hth, exd, tsh, Abd-B, dpp, fkh, trh, CrebA, sage, hkb, sens, Xbp1, fog, crb, cr-b, sg, CycE, E2f1, klar, hid, rpr
Text mining of the figure suggests these Homo sapiens genes: EGF, TRH, XBP1, TSN, ARC, E2F1

Caption: Shown in dark green are genes required to activate SG cell fates (AP patterning genes giant (Gt), hunchback (Hb), Krüppel (Kr), fushi tarazu (Ftz), Sex combs reduced (Scr), homothorax (Hth), and extradenticle (Exd); DV patterning gene, dorsal (dl). Shown in red are genes that block SG specification (teashirt (Tsh), Abdominal B (AbdB), decapentaplegic (Dpp). Within the SG, cells along the ventral midline experience EGF signaling, which blocks expression of fork head (Fkh) (gray), limiting Fkh expression to only secretory cells (green). In secretory cells, Fkh blocks expression of duct genes, including trachealess (Trh), dead ringer (Dri), and Serrate (Ser), while maintaining and/or activating secretory cell specific genes. Signaling between Ser-expressing duct cells (tan) and Notch-expressing secretory cells (green) specifies the imaginal ring cells – the precursors to the adult SG (purple). Trh is required in duct cells for tube morphogenesis. Fkh activates expression of senseless (Sens) in secretory cells and maintains expression of several secretory-specific genes, including itself, sage and CrebA. CrebA boosts expression of secretory pathway component genes (SPCGs), as well as X-box binding protein (Xbp1) and Tudor-SN (TSN). Working with Sage and Sens, Fkh blocks apoptotic death of the SG and activates expression of the embryonic and larval secretome. Both fkh and hückebein (Hkb) are required in secretory cells for tube morphogenesis. Known Fkh morphogenetic targets include folded gastrulation (Fog), crumbs (Crb) and Arc. Known Hkb targets include both morphogenetic targets (klarsicht (Klar) and Crb) and cell cycle genes (E2F transcription factor 1 (e2F1) and cyclin E (CycE))
